MNXR156370: Exchange of 3-Hydroxyoctadecadienoyl Carnitine

Reaction: 3-Hydroxyoctadecadienoylcarnitine (MNXM744439) [side 1] = 3-Hydroxyoctadecadienoylcarnitine (MNXM744439) [side 2]
Mass and charge balanced. Transport between compartments.
Compounds:
- 3-Hydroxyoctadecadienoylcarnitine (MNXM744439; biggM:3octdec2crn), C25H45NO5, charge 0, SMILES CCCCCC=CCC=CCCCCCC(O)CC(=O)OC(CC(=O)[O-])C[N+](C)(C)C

The same reaction in each source database:
- BiGG EX_3octdec2crn_e (Exchange of 3-Hydroxyoctadecadienoyl Carnitine): 3-Hydroxyoctadecadienoylcarnitine [model boundary] = 3-Hydroxyoctadecadienoylcarnitine [extracellular]
- BiGG HOCTDEC2CRNe (Transport of 3-Hydroxyoctadecadienoyl Carnitine into Extra Cellular Space): 3-Hydroxyoctadecadienoylcarnitine [extracellular] = 3-Hydroxyoctadecadienoylcarnitine [cytosol]
- VMH 3OCTDEC2CRNtr: 3-hydroxyoctadecadienoylcarnitine [extracellular] => 3-hydroxyoctadecadienoylcarnitine [cytosol]
- VMH HOCTDEC2CRNe: 3-hydroxyoctadecadienoylcarnitine [cytosol] => 3-hydroxyoctadecadienoylcarnitine [extracellular]
